EC 2.7.1.81, hydroxylysine kinase (SABIO-RK enzyme)
Other names: GTP:5-hydroxy-L-lysine O-phosphotransferase; hydroxylysine kinase (phosphorylating); guanosine triphosphate:5-hydroxy-L-lysine O-phosphotransferase
Class: Transferases > Transferring phosphorous-containing groups > Phosphotransferases with an alcohol group as acceptor

Reactions measured:
- GTP + 5-Hydroxy-L-lysine <-> GDP + 5-Phosphonooxy-L-lysine
- GTP + allo-Hydroxy-L-lysine <-> GDP + Phosphoallohydroxy-L-lysine
- ATP + 5-Hydroxy-L-lysine <-> ADP + 5-Phosphonooxy-L-lysine